Disease: PTEN hamartoma tumor syndrome
KEGG disease H00539
Category: Neoplasm

PTEN hamartoma tumor syndrome (PHTS) is a spectrum of disorders associated with the formation of hamartomas caused by mutations of the tumor suppressor PTEN. The hamartomas tend to be both benign and malignant tumors, especially in Cowden syndrome.

Genes
* PTEN (phosphatase and tensin homolog)

Pathways
* mTOR signaling pathway (hsa04150)
* PI3K-Akt signaling pathway (hsa04151)

Subgroups
* Cowden syndrome
* Bannayan-Riley-Ruvalcaba syndrome

Classification
* Human diseases in ICD-11 classification > 02 Neoplasms > Benign neoplasms, except of lymphoid, haematopoietic, central nervous system or related tissues > Benign non-mesenchymal neoplasms > 2E92  Benign neoplasm of digestive organs

Comment
* See also H02119.

Cross-references
* ICD-11: 2E92.40
* MeSH: C566636 C567337
* OMIM: 158350 153480

References
* Hobert JA and Eng C. PTEN hamartoma tumor syndrome: an overview. Genet Med 11:687-94 (2009) doi:10.1097/GIM.0b013e3181ac9aea
* Eng C. PTEN: one gene, many syndromes. Hum Mutat 22:183-98 (2003) doi:10.1002/humu.10257
* Wang QK. Update on the molecular genetics of vascular anomalies. Lymphat Res Biol 3:226-33 (2005) doi:10.1089/lrb.2005.3.226
